EC 1.2.1.5: aldehyde dehydrogenase [NAD(P)+] (BRENDA) (part 1 of 4)
Reaction: an aldehyde + NAD(P)+ + H2O = a carboxylate + NAD(P)H + H+
Class: Oxidoreductases > Acting on the aldehyde or oxo group of donors > With NAD+ or NADP+ as acceptor
Synonyms: acetaldehyde dehydrogenase, ALD4, aldehyde dehydrogenase, aldehyde dehydrogenase 1A3, aldehyde dehydrogenase 2, aldehyde: NAD(P)+ oxidoreductase, ALDH, ALDH1, ALDH13, ALDH17, ALDH1a, ALDH1A1, Aldh1a3, ALDH1b, ALDH2, ALDH2a, ALDH2b, ALDH3, ALDH3A1, Aldh3b1, ALDH3F1, ALDH3H1, ALDH3I1, ALDH7B7, ALDH9, ALDHC, ALDHIII, BCP54, chromosomally encoded box pathway ALDH, class 3 aldehyde dehydrogenase, Corneal 15.8 kDa protein, Corneal protein 54, dehydrogenase, aldehyde (nicotinamide adenine dinucleotide (phosphate)), HTC-ALDH, K-ACDH, MI dehydrogenase, myo-inositol dehydrogenase, NAD(P)(+)-dependent aldehyde dehydrogenase, NAD(P)+-dependent aldehyde dehydrogenase, nicotinprotein aldehyde dehydrogenase, OsALDH2-1, OsALDH2-2, OsALDH2-3, OsALDH2-4, OsALDH2-5, OsALDH22, OsALDH3-1, OsALDH3-2, OsALDH3-3, OsALDH3-4, OsALDH3-5, OsALDH5, OsALDH7, PEG-ALDH, PuuC, ST0064, succinic semialdehyde dehydrogenase, Transparentin, Tumor-associated aldehyde dehydrogenase, ybcD
BRENDA pathways: 4-hydroxymandelate degradation; Entner Doudoroff pathway; acetate fermentation; aerobic toluene degradation; degradation of pentoses; glycolysis; non-pathway related; octane oxidation; phenylalanine metabolism; proline metabolism; propanol degradation; serotonin metabolism; tryptophan metabolism
KEGG pathways: Aminobenzoate degradation; Arginine and proline metabolism; Biosynthesis of secondary metabolites; Chloroalkane and chloroalkene degradation; Drug metabolism - cytochrome P450; Fatty acid degradation; Glycerolipid metabolism; Glycolysis / Gluconeogenesis; Glyoxylate and dicarboxylate metabolism; Histidine metabolism; Metabolism of xenobiotics by cytochrome P450; Methane metabolism; Microbial metabolism in diverse environments; Pantothenate and CoA biosynthesis; Phenylalanine metabolism; Pyruvate metabolism; Retinol metabolism; Tryptophan metabolism; Tyrosine metabolism; beta-Alanine metabolism
MetaCyc pathways: 1,2-dichloroethane degradation; 3-chlorotoluene degradation II; 4-coumarate degradation (aerobic); 4-coumarate degradation (anaerobic); 4-hydroxymandelate degradation; 4-methylphenol degradation to protocatechuate; 4-nitrotoluene degradation I; D-arabinose degradation II; D-phenylglycine degradation; Entner-Doudoroff pathway III (semi-phosphorylative); L-arginine degradation I (arginase pathway); L-phenylalanine degradation II (anaerobic); L-phenylalanine degradation IV (mammalian, via side chain); L-proline degradation I; L-tryptophan degradation V (side chain pathway); L-tryptophan degradation X (mammalian, via tryptamine); aromatic biogenic amine degradation (bacteria); benzoate biosynthesis II (CoA-independent, non-beta-oxidative); benzoate biosynthesis III (CoA-dependent, non-beta-oxidative); beta-alanine biosynthesis I; beta-alanine biosynthesis IV; ceramide and sphingolipid recycling and degradation (yeast); cytosolic NADPH production (yeast); dopamine degradation; ethanol degradation II; ethanol degradation III; ethanol degradation IV; ethene biosynthesis II (microbes); ethylene glycol degradation; formaldehyde oxidation IV (thiol-independent); hypotaurine degradation; isopropylamine degradation; m-cresol degradation; mandelate degradation I; methanol oxidation to carbon dioxide; mitochondrial NADPH production (yeast); noradrenaline and adrenaline degradation; octane oxidation; p-cymene degradation to p-cumate; phenylethanol degradation; phenylethylamine degradation I; phenylethylamine degradation II; pyruvate fermentation to acetate VIII; salicin biosynthesis; salicortin biosynthesis; serotonin degradation; sphingosine and sphingosine-1-phosphate metabolism; styrene degradation; toluene degradation to benzoate

Protein in Homo sapiens: isoenzyme E1 and E2 [Izaguirre 2001]; ALDH3 [King 1993]; studied in [Sreerama 1993, Marchitti 2008, Gonzalez-Segura 2013, Tomita 2016]; ALDH3A1 (P30838) [Glatt 2008, Ho 2008, Quash 2008, Alam 2016, Ma 2020, Buchman 2017, Wang 2017]; ALDH3A1 (P30838), ALDH3B1 (P43353), ALDH1A3 (P47895) [Marchitti 2007]; ALDH1A3 (P47895) [Koenig 2010]
Natural substrates and products in Homo sapiens: enzyme plays a dual role in the absorption of UVR and in the oxidation of peroxidic aldehydes in the mammalian cornea [King 1993]; chloroacetaldehyde + NAD+ + H2O -> chloroacetate + NADH + H+ [Gonzalez-Segura 2013]; propionaldehyde + NAD+ + H2O -> propionate + NADH + H+ [Gonzalez-Segura 2013]
Substrates and products in Homo sapiens: propanal + 1,N6-ethenoadenine dinucleotide -> propionate + ? (isoenzyme E1 and E2) [Izaguirre 2001]; propanal + 3-acetylpyridine adenine dinucleotide -> propionate + ? (isoenzyme E1 and E2) [Izaguirre 2001]; propanal + 3-pyridine adenine dinucleotide -> propionate + ? (isoenzyme E1 and E2) [Izaguirre 2001]; propanal + 3-thionicotinamide adenine dinucleotide -> propionate + ? (isoenzyme E1) [Izaguirre 2001]; propanal + 3-thionicotinamide adenine dinucleotide -> propionate + ? (no reaction with isoenzyme E2) [Izaguirre 2001]; propanal + beta-NADP+ + H2O -> propionate + beta-NADPH + H+ (isoenzyme E1 and E2) [Izaguirre 2001]; propanal + N-guanine dinucleotide -> propionate + ? (isoenzyme E1 and E2) [Izaguirre 2001]; propanal + NAD+ + H2O -> propionate + NADH + H+ [Izaguirre 2001, Sreerama 1993]; propanal + oxidized nicotinamide hypoxanthine dinucleotide + H2O -> propionate + reduced nicotinamide hypoxanthine dinucleotide (isoenzyme E1 and E2) [Izaguirre 2001]; propionaldehyde + 3-pyridinealdehyde adenine dinucleotide + H2O <=> propionate + reduced 3-pyridinealdehyde adenine dinucleotide + H+ [Izaguirre 2001]; propionaldehyde + N-1,N6-ethenoadenine dinucleotide + H2O -> propionate + reduced N-1,N6-ethenoadenine dinucleotide + H+ [Izaguirre 2001]; acetaldehyde + NAD+ + H2O -> acetate + NADH + H+ [King 1993, Marchitti 2008]; benzaldehyde + NAD+ + H2O -> benzoate + NADH + H+ [King 1993, Sreerama 1993]; benzaldehyde + NADP+ -> benzoate + NADPH [King 1993, Sreerama 1993]; hexanal + NAD+ + H2O -> hexanoate + NADH + H+ [King 1993]; malondialdehyde + NAD+ -> ? + NADH (no activity) [King 1993]; trans-2-hexenal + NAD+ -> trans-2-hexenoate + NADH [King 1993]; 4-pyridinecarboxaldehyde + NAD+ + H2O -> 4-pyridinecarboxylate + NADH + H+ [Sreerama 1993]; acetaldehyde + NAD+ + H2O -> acetate + NADH + H+ (activity with the enzyme from stomach mucosa, no activity with the enzyme from breast adenocarcinoma cell line) [Sreerama 1993]; aldophosphamide + NAD+ -> N,N-bis-(2-chloroethyl)-diaminophosphoric-(2-carboxyethylester) + ? [Sreerama 1993]; octanal + NAD+ + H2O -> octanoate + NADH + H+ [Sreerama 1993]; 1-formyl-6-methylpyrene + NADP+ + H2O -> 6-methylpyrene-1-carboxylic acid + NADPH + H+ [Glatt 2008]; 1-formyl-8-methylpyrene + NADP+ + H2O -> 8-methylpyrene-1-carboxylic acid + NADPH + H+ [Glatt 2008]; 1-formylpyrene + NADP+ + H2O -> pyrene-1-carboxylic acid + NADPH + H+ [Glatt 2008]; 2-formylpyrene + NADP+ + H2O -> pyrene-2-carboxylic acid + NADPH + H+ [Glatt 2008]
Substrates and products in Homo sapiens: 4-formylpyrene + NADP+ + H2O -> pyrene-4-carboxylic acid + NADPH + H+ [Glatt 2008]; acetaldehyde + NADP+ + H2O -> acetate + NADPH + H+ [Glatt 2008, Ho 2008]; benzaldehyde + NADP+ + H2O -> benzoate + NADPH + H+ [Glatt 2008, Quash 2008]; formaldehyde + NADP+ + H2O -> formate + NADPH + H+ [Glatt 2008]; propionaldehyde + NADP+ + H2O -> propionate + NADPH + H+ [Glatt 2008]; mafosfamide + NADP+ + H2O -> ? [Ho 2008]; p-hydroxybenzaldehyde + NADP+ + H2O -> p-hydroxybenzoic acid + NADPH + H+ [Ho 2008]; p-nitrobenzaldehyde + NADP+ + H2O -> p-nitrobenzoate + NADPH + H+ [Ho 2008]; 3,4-dihydroxyphenylacetaldehyde + NAD+ + H2O -> 3,4-dihydroxyphenylacetate + NADH + H+ [Marchitti 2007]; 3,4-dihydroxyphenylglycolaldehyde + NAD+ + H2O -> 3,4-dihydroxyphenylglycolate + NADH + H+ [Marchitti 2007]; retinal + NAD+ + H2O -> retinoic acid + NADH + H+ (preferred substrate of isozyme ALDH1A3) [Marchitti 2007]; 2-naphthaldehyde + NADH + H+ -> 2-naphthyl alcohol + NAD+ [Alam 2016]; 6-methoxy-2-naphthaldehyde + NADH + H+ -> (6-methoxynaphthalen-2-yl)methanol + NAD+ [Alam 2016]; benzaldehyde + NADH + H+ -> benzyl alcohol + NAD+ [Alam 2016]; cinnamaldehyde + NADH + H+ -> cinnamyl alcohol + NAD+ [Alam 2016]; enzyme follows a sequential mode of reaction mechanism [Alam 2016]; propionaldehyde + NAD+ + H2O -> propionate + NADH + H+ [Buchman 2017]; 2 glutathione + NAD+ -> GSSG + NADH + H+ [Wang 2017]; dihydrolipoic acid + NAD+ -> alpha-lipoic acid + NADH + H+ [Wang 2017]; ALDH1A1 can also use glutathione (GSH) and dihydrolipoic acid (DHLA) as electron donors to reduce NAD+ to NADH, product identification by thin layer chromatography (TLC) [Wang 2017]
Cofactors in Homo sapiens: NADP+ [Glatt 2008, Ho 2008, Quash 2008, Marchitti 2008, Tomita 2016, Ma 2020]; NAD+ (required) [Marchitti 2007]; NAD(P)+ [Koenig 2010, Gonzalez-Segura 2013]; NADH [Alam 2016]; NAD+ [Tomita 2016, Buchman 2017, Wang 2017]
Metals and ions in Homo sapiens: Mg2+ (stimulatory effect at 5 mM) [Gonzalez-Segura 2013]
Activators (+) in Homo sapiens: ethanol (0.05 mM, 1.8fold stimulation) [Alam 2016]; H2O2 (0.015 mM, 1.2fold stimulation) [Alam 2016]; Sodium dodecyl sulfate (0.01 mM, 1.1fold stimulation) [Alam 2016]
Inhibitors (-) in Homo sapiens: 3-thionicotinamide adenine dinucleotide (strong inhibition versus beta-NAD+, isoenzyme E2; substrate inhibition, isoenzyme E1) [Izaguirre 2001]; beta-NADP+ (substrate inhibition, isoenzyme E1) [Izaguirre 2001]; p-hydroxymercuribenzoate (0.05 mM) [King 1993]; dimethyl ampal thiolester (complete inhibition of isozyme ALDH3 at 0.0075 mM) [Quash 2008]; methyl ampal thiolester (78% inhibition of isozyme ALDH3 at 0.0075 mM) [Quash 2008]; Disulfiram (0.01 mM; 0.01 mM; 0.01 mM) [Marchitti 2007]; design, synthesis of 1,3-dimethylpyrimidine-2,4-diones as potent and selective aldehyde dehydrogenase 1A1 (ALDH1A1, EC 1.2.1.36) inhibitors and comparison of inhibitory activities on different ALDH isozymes, overview. Poor inhibition by N-(2-fluorobenzyl)-N-(1,3-dimethyl-2,4-dioxo-1,2,3,4-tetrahydropyrimidin-5-yl)-3-(4-(4-isopropylbenzoyl)piperazin-1-yl)propanamide, N-(3-fluorobenzyl)-N-(1,3-dimethyl-2,4-dioxo-1,2,3,4-tetrahydropyrimidin-5-yl)-3-(4-(4-isopropylbenzoyl)piperazin-1-yl)propanamide, N-(3-chlorobenzyl)-N-(1,3-dimethyl-2,4-dioxo-1,2,3,4-tetrahydropyrimidin-5-yl)-3-(4-(4-isopropylbenzoyl)piperazin-1-yl)propanamide, N-(3-(trifluoromethyl)benzyl)-N-(1,3-dimethyl-2,4-dioxo-1,2,3,4-tetrahydropyrimidin-5-yl)-3-(4-(4-isopropylbenzoyl)piperazin-1-yl)propanamide, N-(2-methoxybenzyl)-N-(1,3-dimethyl-2,4-dioxo-1,2,3,4-tetrahydropyrimidin-5-yl)-3-(4-(4-isopropylbenzoyl)piperazin-1-yl)propanamide, N-(3-methoxybenzyl)-N-(1,3-dimethyl-2,4-dioxo-1,2,3,4-tetrahydropyrimidin-5-yl)-3-(4-(4-isopropylbenzoyl)piperazin-1-yl)propanamide, and CM026 [Ma 2020]; N-(2-(trifluoromethyl)benzyl)-N-(1,3-dimethyl-2,4-dioxo-1,2,3,4-tetrahydropyrimidin-5-yl)-3-(4-(4-isopropylbenzoyl)piperazin-1-yl)propanamide (5.74% inhibition at 0.01 mM, pH 7.5, 25°C) [Ma 2020]; N-(2-chlorobenzyl)-N-(1,3-dimethyl-2,4-dioxo-1,2,3,4-tetrahydropyrimidin-5-yl)-3-(4-(4-isopropylbenzoyl)piperazin-1-yl)propanamide (6.05% inhibition at 0.01 mM, pH 7.5, 25°C) [Ma 2020]; N-(2-methylbenzyl)-N-(1,3-dimethyl-2,4-dioxo-1,2,3,4-tetrahydropyrimidin-5-yl)-3-(4-(4-isopropylbenzoyl)piperazin-1-yl)propanamide (5.26% inhibition at 0.01 mM, pH 7.5, 25°C) [Ma 2020]; N-(3-methylbenzyl)-N-(1,3-dimethyl-2,4-dioxo-1,2,3,4-tetrahydropyrimidin-5-yl)-3-(4-(4-isopropylbenzoyl)piperazin-1-yl)propanamide (9.09% inhibition at 0.01 mM, pH 7.5, 25°C) [Ma 2020]; 2,3,5-trimethyl-6-propyl-7H-furo[3,2-g][1]benzopyran-7-one (13.7% inhibition at 0.01 mM) [Buchman 2017]; 2,3-dimethyl-5-propyl-7H-furo[3,2-g][1]benzopyran-7-one (19.6% inhibition at 0.01 mM) [Buchman 2017]
Inhibitors (-) in Homo sapiens: 2-[(4-methyl-2-oxo-2H-1-benzopyran-7-yl)oxy]acetamide (32.9% inhibition at 0.01 mM) [Buchman 2017]; 2-[(4-methyl-2-oxo-2H-1-benzopyran-7-yl)oxy]propanoic acid (6.1% inhibition at 0.01 mM) [Buchman 2017]; 2H-furo[2,3-h][1]benzopyran-2-one (71.7% inhibition at 0.01 mM) [Buchman 2017]; 3,4,10-trimethyl-2H,6H-benzo[1,2-b:5,4-b']dipyran-2,6-dione (20.8% inhibition at 0.01 mM) [Buchman 2017]; 3-benzyl-4-methyl-2-oxo-2H-1-benzopyran-7-yl methanesulfonate (13.1% inhibition at 0.01 mM) [Buchman 2017]; 3-tert-butyl-5,6-dimethyl-7H-furo[3,2-g][1]benzopyran-7-one (13.0% inhibition at 0.01 mM) [Buchman 2017]; 4-methyl-7-(2-oxo-2-phenylethoxy)-2H-1-benzopyran-2-one (32.9% inhibition at 0.01 mM) [Buchman 2017]; 4-methyl-7-(2-oxopropoxy)-2H-1-benzopyran-2-one (35.9% inhibition at 0.01 mM) [Buchman 2017]; 4-methyl-7-[(3-methylbut-2-en-1-yl)oxy]-2H-1-benzopyran-2-one (76.4% inhibition at 0.01 mM) [Buchman 2017]; 4-methyl-7-[(prop-2-en-1-yl)oxy]-2H-1-benzopyran-2-one (90.5% inhibition at 0.01 mM) [Buchman 2017]; 5-benzyl-2,3-dimethyl-7H-furo[3,2-g][1]benzopyran-7-one (18.4% inhibition at 0.01 mM) [Buchman 2017]; 6-benzyl-3,5-dimethyl-7H-furo[3,2-g][1]benzopyran-7-one (11.1% inhibition at 0.01 mM; 9.7% inhibition at 0.01 mM) [Buchman 2017]; 6-bromo-3-[(1E)-N-hydroxyethanimidoyl]-2H-1-benzopyran-2-one (8.3% inhibition at 0.01 mM) [Buchman 2017]; 6-methyl-3,4-dihydro-2H,8H-benzo[1,2-b:5,4-b']dipyran-2,8-dione (46.4% inhibition at 0.01 mM) [Buchman 2017]; 7-methoxy-4-methyl-2H-1-benzopyran-2-one (63.6% inhibition at 0.01 mM) [Buchman 2017]; 8,9-dimethyl-2,3-dihydrocyclopenta[c]furo[3,2-g][1]benzopyran-4(1H)-one (12.9% inhibition at 0.01 mM) [Buchman 2017]; 9,10-dimethyl-1,2,3,4-tetrahydro-5H-6,8-dioxacyclopenta[b]phenanthren-5-one (5.9% inhibition at 0.01 mM) [Buchman 2017]; 9,10-dimethyl-5H-6,8-dioxacyclopenta[b]phenanthren-5-one (6.6% inhibition at 0.01 mM) [Buchman 2017]; inhibition of the aldehyde dehydrogenase 1/2 family by psoralen and coumarin derivatives, structure-function relationships, overview. 3,5-dimethyl-6-propyl-7H-furo[3,2-g][1]benzopyran-7-one, 2,3,5,6-tetramethyl-7H-furo[3,2-g][1]benzopyran-7-one, methyl 2-[(4-methyl-2-oxo-2H-1-benzopyran-7-yl)oxy]propanoate, 2,3,5,6,9-pentamethyl-7H-furo[3,2-g][1]benzopyran-7-one, 3,4-dimethyl-6,7,8,9-tetrahydro-2H-[1]benzofuro[3,2-g][1]benzopyran-2-one, 2,3,5-trimethyl-6-[3-oxo-3-(piperidin-1-yl)propyl]-7H-furo[3,2-g][1]benzopyran-7-one, 5-methyl-2-[(3-oxobutan-2-yl)oxy]-7H-furo[3,2-g][1]benzopyran-7-one, 7-(2-oxopropoxy)-2H-1-benzopyran-2-one, 3,4,8,9-tetramethyl-7H-furo[2,3-f][1]benzopyran-7-one, 2-[(4-methyl-2-oxo-2H-1-benzopyran-7-yl)oxy]-N-phenylacetamide, 7-(diethylamino)-4-methyl-2H-1-benzopyran-2-one, 3-[(3-oxobutan-2-yl)oxy]-6H-dibenzo[b,d]pyran-6-one, 3-(7-hydroxy-4-methyl-2-oxo-2H-1-benzopyran-3-yl)propanoic acid, and N-(4,7-dimethyl-2-oxo-2H-1-benzopyran-6-yl)-2-methylpropanamide are inactive as inhibitors [Buchman 2017]
Inhibitors (-) in Homo sapiens: N-benzyl-3-(2,3,5-trimethyl-7-oxo-7H-furo[3,2-g][1]benzopyran-6-yl)propanamide (31.7% inhibition at 0.01 mM) [Buchman 2017]; [(4-methyl-2-oxo-2H-1-benzopyran-7-yl)oxy]acetonitrile (79.6% inhibition at 0.01 mM) [Buchman 2017]
IC50 in Homo sapiens: 0.0054 mM for 6-methyl-3,4-dihydro-2H,8H-benzo[1,2-b:5,4-b']dipyran-2,8-dione (pH 7.5, 25°C) [Buchman 2017]
KM in Homo sapiens: 0.0047 mM for beta-NAD+ [Izaguirre 2001]; 0.0113 mM for N-1,N6-ethenoadenine dinucleotide (isoenzyme E1) [Izaguirre 2001]; 0.0132 mM for 3-acetylpyridine adenine dinucleotide (isoenzyme E1) [Izaguirre 2001]; 0.0151 mM for 3-thionicotinamide adenine dinucleotide (isoenzyme E1) [Izaguirre 2001]; 0.0338 mM for 3-pyridinealdehyde adenine dinucleotide (isoenzyme E2) [Izaguirre 2001]; 0.094 mM for betaNAD+ (isoenzyme E2) [Izaguirre 2001]; 0.096 mM for 1,N6-ethenoadenine dinucleotide (isoenzyme E2) [Izaguirre 2001]; 0.121 mM for oxidized nicotinamide hypoxanthine dinucleotide (isoenzyme E1) [Izaguirre 2001]; 0.504 mM for 3-pyridinealdehyde adenine dinucleotide (isoenzyme E1) [Izaguirre 2001]; 0.62 mM for 3-acetylpyridine adenine dinucleotide (isoenzyme E2) [Izaguirre 2001]; 1.33 mM for N-guanine dinucleotide (isoenzyme E1) [Izaguirre 2001]; 1.36 mM for oxidized nicotinamide hypoxanthine dinucleotide (isoenzyme E2) [Izaguirre 2001]; 7.68 mM for beta-NADP+ (isoenzyme E1) [Izaguirre 2001]; 0.032 mM for NAD+ (reaction with benzaldehyde) [King 1993]; 0.06 mM for hexanal [King 1993]; 0.1 mM for trans-2-hexenal [King 1993]; 0.2 mM for benzaldehyde [King 1993]; 0.49 mM for NADP+ (reaction with benzaldehyde) [King 1993]; 67 mM for acetaldehyde [King 1993]; 0.054 mM for NAD+ (reaction with benzaldehyde, enzyme from stomach mucosa) [Sreerama 1993]; 0.067 mM for octanal (reaction with NAD+ or NADP+, enzyme from breast adenocarcinoma cell line) [Sreerama 1993]; 0.091 mM for 4-Pyridinecarboxaldehyde (reaction with NAD+ or NADP+, enzyme from breast adenocarcinoma cell line) [Sreerama 1993]; 0.104 mM for octanal (reaction with NADP+, enzyme from stomach mucosa) [Sreerama 1993]; 0.113 mM for octanal (reaction with NAD+, enzyme from stomach mucosa) [Sreerama 1993]; 0.19 mM for 4-Pyridinecarboxaldehyde (reaction with NAD+ or NADP+, enzyme from stomach mucosa) [Sreerama 1993]; 0.486 mM for benzaldehyde (reaction with NADP+, enzyme from stomach mucosa) [Sreerama 1993]; 0.505 mM for benzaldehyde (reaction with NAD+, enzyme from stomach mucosa) [Sreerama 1993]; 0.55 mM for NAD+ (reaction with benzaldehyde, enzyme from adenocarcinoma cell line) [Sreerama 1993]; 0.64 mM for benzaldehyde (reaction with NAD+ or NADP+, enzyme from breast adenocarcinoma cell line) [Sreerama 1993]; 0.64 mM for aldophosphamide (reaction with NAD+) [Sreerama 1993]; 0.94 mM for NADP+ (reaction with benzaldehyde, enzyme from stomach mucosa) [Sreerama 1993]; 1 mM for NADP+ (reaction with benzaldehyde, enzyme from adenocarcinoma cell line) [Sreerama 1993]
KM in Homo sapiens: 19 mM for propanal (reaction with NADP+, enzyme from stomach mucosa) [Sreerama 1993]; 19.06 mM for propanal (reaction with NAD+, enzyme from stomach mucosa) [Sreerama 1993]; 80 mM for acetaldehyde (reaction with NAD+, enzyme from stomach mucosa) [Sreerama 1993]; 81 mM for acetaldehyde (reaction with NADP+, enzyme from stomach mucosa) [Sreerama 1993]; 0.00078 mM for 4-formylpyrene (ALDH3A1, at pH 7.5 and 37°C) [Glatt 2008]; 0.0016 mM for 1-formyl-6-methylpyrene (ALDH3A1, at pH 7.5 and 37°C) [Glatt 2008]; 0.004 mM for 1-formylpyrene (ALDH3A1, at pH 7.5 and 37°C) [Glatt 2008]; 0.004 mM for 1-formyl-8-methylpyrene (ALDH3A1,at pH 7.5 and 37°C) [Glatt 2008]; 0.011 mM for 2-formylpyrene (ALDH3A1, at pH 7.5 and 37°C) [Glatt 2008]; 0.23 mM for benzaldehyde (ALDH3A1, at pH 7.5 and 37°C) [Glatt 2008]; 12 mM for propionaldehyde (ALDH3A1, at pH 7.5 and 37°C) [Glatt 2008]; 80 mM for acetaldehyde (ALDH3A1, at pH 7.5 and 37°C) [Glatt 2008]; 0.0004 mM for 3,4-dihydroxyphenylacetaldehyde (isozyme ALDH1A1) [Marchitti 2007]; 0.001 mM for 3,4-dihydroxyphenylacetaldehyde (isozyme ALDH2 from liver) [Marchitti 2007]; 0.0026 mM for 3,4-dihydroxyphenylacetaldehyde (isozyme ALDH9A1) [Marchitti 2007]; 0.0042 mM for 3,4-dihydroxyphenylacetaldehyde (isozyme ALDH1A1 from brain) [Marchitti 2007]; 0.015 mM for 3,4-dihydroxyphenylacetaldehyde (isozyme ALDH3A1) [Marchitti 2007]; 0.013 mM for Chloroacetaldehyde (mutant enzyme T244S, in 25 mM Na-HEPES buffer (pH 7.4), temperature not specified in the publication) [Gonzalez-Segura 2013]; 0.039 mM for Chloroacetaldehyde (wild type enzyme, in 25 mM Na-HEPES buffer (pH 7.4), temperature not specified in the publication) [Gonzalez-Segura 2013]; 0.048 mM for NAD+ (wild type enzyme, in 25 mM Na-HEPES buffer (pH 7.4), temperature not specified in the publication) [Gonzalez-Segura 2013]; 0.052 mM for Chloroacetaldehyde (mutant enzyme T244G, in 25 mM Na-HEPES buffer (pH 7.4), temperature not specified in the publication) [Gonzalez-Segura 2013]; 0.094 mM for NAD+ (mutant enzyme T244S, in 25 mM Na-HEPES buffer (pH 7.4), temperature not specified in the publication) [Gonzalez-Segura 2013]; 0.19 mM for NAD+ (mutant enzyme T244G, in 25 mM Na-HEPES buffer (pH 7.4), temperature not specified in the publication) [Gonzalez-Segura 2013]; 0.3 mM for Chloroacetaldehyde (mutant enzyme T244A, in 25 mM Na-HEPES buffer (pH 7.4), temperature not specified in the publication) [Gonzalez-Segura 2013]; 0.39 mM for NAD+ (mutant enzyme T244V, in 25 mM Na-HEPES buffer (pH 7.4), temperature not specified in the publication) [Gonzalez-Segura 2013]
KM in Homo sapiens: 0.46 mM for Chloroacetaldehyde (mutant enzyme T244V, in 25 mM Na-HEPES buffer (pH 7.4), temperature not specified in the publication) [Gonzalez-Segura 2013]; 2.1 mM for NAD+ (mutant enzyme T244A, in 25 mM Na-HEPES buffer (pH 7.4), temperature not specified in the publication) [Gonzalez-Segura 2013]; 0.0007 mM for 2-naphthaldehyde (pH 7.5, 25°C) [Alam 2016]; 0.0033 mM for 6-methoxy-2-naphthaldehyde (pH 7.5, 25°C) [Alam 2016]; 0.0053 mM for cinnamaldehyde (pH 7.5, 25°C) [Alam 2016]; 0.148 mM for benzaldehyde (pH 7.5, 25°C) [Alam 2016]
kcat in Homo sapiens: 34 s-1 for hexanal [King 1993]; 35.9 s-1 for acetaldehyde [King 1993]; 38.8 s-1 for NADP+ (reaction with benzaldehyde) [King 1993]; 45.3 s-1 for NAD+ (reaction with benzaldehyde) [King 1993]; 51 s-1 for benzaldehyde [King 1993]; 53 s-1 for trans-2-hexenal [King 1993]; 0.47 s-1 for NAD+ (mutant enzyme T244S, in 25 mM Na-HEPES buffer (pH 7.4), temperature not specified in the publication) [Gonzalez-Segura 2013]; 0.47 s-1 for Chloroacetaldehyde (mutant enzyme T244S, in 25 mM Na-HEPES buffer (pH 7.4), temperature not specified in the publication) [Gonzalez-Segura 2013]; 0.63 s-1 for NAD+ (mutant enzyme T244G, in 25 mM Na-HEPES buffer (pH 7.4), temperature not specified in the publication) [Gonzalez-Segura 2013]; 0.63 s-1 for Chloroacetaldehyde (mutant enzyme T244G, in 25 mM Na-HEPES buffer (pH 7.4), temperature not specified in the publication) [Gonzalez-Segura 2013]; 2.5 s-1 for NAD+ (mutant enzyme T244V, in 25 mM Na-HEPES buffer (pH 7.4), temperature not specified in the publication) [Gonzalez-Segura 2013]; 2.5 s-1 for Chloroacetaldehyde (mutant enzyme T244V, in 25 mM Na-HEPES buffer (pH 7.4), temperature not specified in the publication) [Gonzalez-Segura 2013]; 4 s-1 for NAD+ (mutant enzyme T244A, in 25 mM Na-HEPES buffer (pH 7.4), temperature not specified in the publication) [Gonzalez-Segura 2013]; 4 s-1 for Chloroacetaldehyde (mutant enzyme T244A, in 25 mM Na-HEPES buffer (pH 7.4), temperature not specified in the publication) [Gonzalez-Segura 2013]; 7.7 s-1 for NAD+ (wild type enzyme, in 25 mM Na-HEPES buffer (pH 7.4), temperature not specified in the publication) [Gonzalez-Segura 2013]; 7.7 s-1 for Chloroacetaldehyde (wild type enzyme, in 25 mM Na-HEPES buffer (pH 7.4), temperature not specified in the publication) [Gonzalez-Segura 2013]
kcat/KM in Homo sapiens: 1.8 mM-1 s-1 for NAD+ (mutant enzyme T244A, in 25 mM Na-HEPES buffer (pH 7.4), temperature not specified in the publication) [Gonzalez-Segura 2013]; 3.3 mM-1 s-1 for NAD+ (mutant enzyme T244G, in 25 mM Na-HEPES buffer (pH 7.4), temperature not specified in the publication) [Gonzalez-Segura 2013]; 5.5 mM-1 s-1 for Chloroacetaldehyde (mutant enzyme T244V, in 25 mM Na-HEPES buffer (pH 7.4), temperature not specified in the publication) [Gonzalez-Segura 2013]; 6.5 mM-1 s-1 for NAD+ (mutant enzyme T244V, in 25 mM Na-HEPES buffer (pH 7.4), temperature not specified in the publication) [Gonzalez-Segura 2013]; 12.2 mM-1 s-1 for Chloroacetaldehyde (mutant enzyme T244G, in 25 mM Na-HEPES buffer (pH 7.4), temperature not specified in the publication) [Gonzalez-Segura 2013]; 13.2 mM-1 s-1 for Chloroacetaldehyde (mutant enzyme T244A, in 25 mM Na-HEPES buffer (pH 7.4), temperature not specified in the publication) [Gonzalez-Segura 2013]; 33.3 mM-1 s-1 for NAD+ (mutant enzyme T244S, in 25 mM Na-HEPES buffer (pH 7.4), temperature not specified in the publication) [Gonzalez-Segura 2013]; 158.3 mM-1 s-1 for NAD+ (wild type enzyme, in 25 mM Na-HEPES buffer (pH 7.4), temperature not specified in the publication) [Gonzalez-Segura 2013]; 183.3 mM-1 s-1 for Chloroacetaldehyde (mutant enzyme T244S, in 25 mM Na-HEPES buffer (pH 7.4), temperature not specified in the publication) [Gonzalez-Segura 2013]; 200 mM-1 s-1 for Chloroacetaldehyde (wild type enzyme, in 25 mM Na-HEPES buffer (pH 7.4), temperature not specified in the publication) [Gonzalez-Segura 2013]
Specific activity in Homo sapiens: 46 µmol/min/mg [King 1993]; 16.67 µmol/min/mg (enzyme from breast adenocarcinoma cell line) [Sreerama 1993]; 32.95 µmol/min/mg (enzyme from stomach mucosa) [Sreerama 1993]
Function in Homo sapiens: physiological function (isotype ALDH1A1 is the key ALDH isozyme linked to tissue stem cells populations and an important contributor to cancer stem cells function in cancers) [Tomita 2016]; evolution (aldehyde dehydrogenase 1A1 (ALDH3A1) is a member of the aldehyde dehydrogenase superfamily that oxidizes aldehydes to their corresponding acids, reactions that are coupled to the reduction of NAD(P)+ to NAD(P)H) [Wang 2017]; metabolism (ALDH1A1 and ALDH3A1 have the same GSH/DHLA-dependent NAD+-reduction activity) [Wang 2017]; physiological function (aldehyde dehydrogenase 3A1 increases NADH levels and promotes tumor growth via glutathione/dihydrolipoic acid-dependent NAD+ reduction. ALDH3A1 can also use glutathione (GSH) and dihydrolipoic acid (DHLA) as electron donors to reduce NAD+ to NADH. The GSH/DHLA-dependent NAD+-reduction activity of ALDH1A1 is not affected by the aldehyde dehydrogenase inhibitor or by mutation of the residues in its aldehyde-binding pocket. It is thus a distinct biochemical reaction from the classic aldehyde-dehydrogenase activity catalyzed by ALDH3A1. The GSH/DHLA-dependent NAD+-reduction activity of ALDH3A1 can decrease cellular NAD+/NADH ratio and promote tumor growth) [Wang 2017]
Expression in Homo sapiens: aldehyde dehydrogenase 1A3 is transcriptionally activated by 0.001 mM all-trans-retinoic acid in human epidermal keratinocytes whereas no upregulation is detected in dermal fibroblasts and HeLa cells (up-regulated) [Koenig 2010]
Localisation in Homo sapiens: mitochondrion [Glatt 2008, Marchitti 2007, Gonzalez-Segura 2013]; cytosol [Marchitti 2007]; nucleus [Marchitti 2007]
Source tissue in Homo sapiens: cornea [King 1993]; breast adenocarcinoma cell (exhibiting oxazaphosphorine-specific acquired resistance, enzyme form ALDH3) [Sreerama 1993]; stomach (mucosa) [Sreerama 1993]; buccal mucosa [Glatt 2008]; kidney [Glatt 2008]; liver [Glatt 2008, Marchitti 2007]; stomach [Ho 2008]; DU-145 cell [Quash 2008]; HPENC cell [Quash 2008]; prostate cancer cell [Quash 2008]; prostate gland [Quash 2008]; brain [Marchitti 2007]; dermal fibroblast [Koenig 2010]; HeLa cell [Koenig 2010]; keratinocyte [Koenig 2010]; skin [Koenig 2010]; salivary gland [Alam 2016]; adult stem cell [Tomita 2016]; cancer stem cell [Tomita 2016]; commercial preparation (recombinant enzyme) [Ma 2020]; A-549 cell [Wang 2017]; EKVX cell [Wang 2017]; lung cancer cell [Wang 2017]; ALDH3A1 is highly expressed in lung carcinoma cell line A549 and EKVX, as well as in the large cell carcinoma cell line H460. Isozyme ALDH1A1 (EC 1.2.1.36) shows a similar expression pattern like ALDH3A1. Other members of the aldehyde dehydrogenase family are not expressed in the lung cancer cell lines examined [Wang 2017]; NCI-H460 cell [Wang 2017]
Variants in Homo sapiens: T186S (the mutant has increased activity against aldehyde and decreased activity against smaller substrates like benzaldehyde compared to the native enzyme and cells transformed with the point mutant are better protected against the killing effect of cyclophosphamides) [Ho 2008]; T244A (the mutant exhibits reduced catalytic efficiency toward substrate and coenzyme) [Gonzalez-Segura 2013]; T244G (the mutant exhibits reduced catalytic efficiency toward substrate and coenzyme) [Gonzalez-Segura 2013]; T244S (the mutant exhibits reduced catalytic efficiency toward substrate and coenzyme) [Gonzalez-Segura 2013]; T244V (the mutant exhibits reduced catalytic efficiency toward substrate and coenzyme) [Gonzalez-Segura 2013]; simultaneous knockout of ALDH1A1 (EC 1.2.1.36) and its isozyme ALDH3A1 in lung cancer cell line NCI-H460 inhibits tumor growth in a xenograft model. Moreover, the ALDH1A1 mutants that retain their GSH/DHLA-dependent NAD+ reduction activity and lose their aldehyde-dehydrogenase activity are able to decrease the NAD+/NADH ratio and to rescue the impaired growth of ALDH1A1/3A1 double knockout tumor cells [Wang 2017]
Subunits in Homo sapiens: dimer (2 * 40000, enzyme from breast adenocarcinoma cell line, SDS-PAGE) [Sreerama 1993]; dimer (2 * 54500, enzyme from stomach mucosa, SDS-PAGE) [Sreerama 1993]; homotetramer (4 * 55000, SDS-PAGE) [Gonzalez-Segura 2013]
Molecular weight in Homo sapiens: 40000 Da (2 * 40000, enzyme from breast adenocarcinoma cell line, SDS-PAGE) [Sreerama 1993]; 54500 Da (2 * 54500, enzyme from stomach mucosa, SDS-PAGE) [Sreerama 1993]; 108000 Da (enzyme from stomach mucosa, gel filtration) [Sreerama 1993]; 110000 Da (non-denaturing PAGE) [Sreerama 1993]; 125000 Da (enzyme from breast adenocarcinoma cell line, gel filtration) [Sreerama 1993]; 55000 Da (4 * 55000, SDS-PAGE) [Gonzalez-Segura 2013]
pH optimum in Homo sapiens: 8-8.5 (benzaldehyde oxidation, enzyme from breast adenocarcinoma cell line) [Sreerama 1993]; 8-9 (benzaldehyde oxidation, enzyme from stomach mucosa) [Sreerama 1993]; 8.5 [Glatt 2008]; 8 [Alam 2016]; 7.5 (assay at) [Ma 2020, Buchman 2017]
Temperature optimum in Homo sapiens: 37 °C [Sreerama 1993]; 45 °C [Alam 2016]; 25 °C (assay at) [Ma 2020, Buchman 2017]
pH stability in Homo sapiens: 6.5-7.5 (highest stability of enzyme from breast adenocarcinoma cell line) [Sreerama 1993]; 7.5-9.5 (highest stability of enzyme from stomach mucosa) [Sreerama 1993]; 7.4 (the activity at a physiological pH value (7.4) is nearly 50% of the activity observed at the optimal pH value) [Glatt 2008]
Thermal stability in Homo sapiens: 30 °C (2 h, 34% residual activity) [Alam 2016]; 50 °C (7 min, almost complete inactivation) [Alam 2016]
Stability in Homo sapiens: freezing and thawing, more than once causes complete loss of activity of enzyme from breast adenocarcinoma cell line, enzyme from stomach mucosa retains 40% of its activity even after being frozen and thawed eight times [Sreerama 1993]
Storage in Homo sapiens: 4°C, pH 7.5, 25 mM sodium phosphate supplemented with 1 mM EDTA and 0.05% dithiothreitol, 10% glycerol, enzyme from breast adenocarcinoma cell line completely loses activity after 15 days, enzyme from stomach mucosa loses 75% of its activity after 3 months [Sreerama 1993]
Crystal structure in Homo sapiens: the apoenzyme is crystallized by using 100 mM ACES, pH 6.4, 100-200 mM guanidine-HCl, 1-10 mM MgCl2 and 1617% (w/v) PEG 6000, the mutant T244A in complex with NAD is crystallized by using 100 mM ACES, pH 6.4, 100 mM guanidineHCl, 10 mM MgCl2 and 18% (w/v) PEG 6000 [Gonzalez-Segura 2013]
Cloning in Homo sapiens: expressed in Escherichia coli XL-1 cells [Glatt 2008]; expressed in Escherichia coli BL21 cells [Ho 2008]; expressed in Escherichia coli BL21(DE3)pLysS cells [Gonzalez-Segura 2013]
Purification in Homo sapiens: DEAE MacroPrep column chromatography [Glatt 2008]; nickel affinity column chromatography [Ho 2008]; DEAE-cellulose column chromatography, 5-AMP Sepharose 4B and 4-hydroxyacetophenone affinity chromatography [Gonzalez-Segura 2013]; single-step purification [Alam 2016]; purification of the enzyme(s) responsible for the GSH/DHLA-dependent NAD+ reduction activity from large-scale cell cultures, native enzyme from EKVX lung cancer cells by ultracentrifugation of crude cell extract and anion echange chromatography, hydrophobic interaction and hydroxyapatite chromatography, followed by gel filtration and another different step of anion exchange chromatography [Wang 2017]
Application in Homo sapiens: medicine (19 ALDH genes are identified in the human genome and mutations in these genes and subsequent inborn errors in aldehyde metabolism are the molecular basis of several diseases, including Sjögren-Larsson syndrome, type II hyperprolinemia, gamma-hydroxybutyric aciduria and pyridoxine-dependent seizures. ALDH enzymes also play important roles in embryogenesis and development, neurotransmission, oxidative stress and cancer. ALDH enzymes display multiple catalytic and non-catalytic functions including ester hydrolysis, antioxidant properties, xenobiotic bioactivation and UV light absorption) [Marchitti 2008]; medicine (high ALDH1 activity and ALDH1A1 overexpression are associated with poor cancer prognosis) [Tomita 2016]
Names used in Homo sapiens: ALDH3A1 [Glatt 2008, Marchitti 2007, Ma 2020, Buchman 2017, Wang 2017]; ALDH3 [Ho 2008]; class 3 aldehyde dehydrogenase [Ho 2008]; ALDH3 (isozyme) [Quash 2008]; Aldh1a3 [Marchitti 2007]; Aldh3b1 [Marchitti 2007]; aldehyde dehydrogenase [Marchitti 2008]; ALDH [Marchitti 2008]; aldehyde dehydrogenase 1A3 isoform [Koenig 2010]; Aldh1a3 isoform [Koenig 2010]; ALDH2 [Gonzalez-Segura 2013]; ALDH1 [Tomita 2016]; ALDH1A1 (isotype) [Tomita 2016]; aldehyde dehydrogenase 3A1 [Wang 2017]

References:
[Izaguirre 2001] Izaguirre, G.; Pietruszko, R.; Cho, S.; MacKerell, A.D., Jr. Human aldehyde dehydrogenase catalytic activity and structural interactions with coenzyme analogs (2001), J. Biomol. Struct. Dyn., 19, 429-447.
[King 1993] King, G.; Holmes, R.S. Human corneal aldehyde dehydrogenase: purification, kinetic characterisation and phenotypic variation (1993), Biochem. Mol. Biol. Int., 31, 49-63.
[Sreerama 1993] Sreerama, L.; Sladek, N.E. Identification and characterization of a novel class 3 aldehyde dehydrogenase overexpressed in a human breast adenocarcinoma cell line exhibiting oxazaphosphorine-specific acquired resistance (1993), Biochem. Pharmacol., 45, 2487-2505.
[Glatt 2008] Glatt, H.; Rost, K.; Frank, H.; Seidel, A.; Kollock, R. Detoxification of promutagenic aldehydes derived from methylpyrenes by human aldehyde dehydrogenases ALDH2 and ALDH3A1 (2008), Arch. Biochem. Biophys., 477, 196-205.
[Ho 2008] Ho, K.K.; Mukhopadhyay, A.; Li, Y.F.; Mukhopadhyay, S.; Weiner, H. A point mutation produced a class 3 aldehyde dehydrogenase with increased protective ability against the killing effect of cyclophosphamide (2008), Biochem. Pharmacol., 76, 690-696.
[Quash 2008] Quash, G.; Fournet, G.; Courvoisier, C.; Martinez, R.M.; Chantepie, J.; Paret, M.J.; Pharaboz, J.; Joly-Pharaboz, M.O.; Gore, J.; Andre, J.; Reichert, U. Aldehyde dehydrogenase inhibitors: alpha,beta-acetylenic N-substituted aminothiolesters are reversible growth inhibitors of normal epithelial but irreversible apoptogens for cancer epithelial cells from human prostate in culture (2008), Eur. J. Med. Chem., 43, 906-916.
[Marchitti 2007] Marchitti, S.A.; Deitrich, R.A.; Vasiliou, V. Neurotoxicity and metabolism of the catecholamine-derived 3,4-dihydroxyphenylacetaldehyde and 3,4-dihydroxyphenylglycolaldehyde: the role of aldehyde dehydrogenase (2007), Pharmacol. Rev., 59, 125-150.
[Marchitti 2008] Marchitti, S.A.; Brocker, C.; Stagos, D.; Vasiliou, V. Non-P450 aldehyde oxidizing enzymes: the aldehyde dehydrogenase superfamily (2008), Expert. Opin. Drug Metab. Toxicol., 4, 697-720.
[Koenig 2010] Koenig, U.; Amatschek, S.; Mildner, M.; Eckhart, L.; Tschachler, E. Aldehyde dehydrogenase 1A3 is transcriptionally activated by all-trans-retinoic acid in human epidermal keratinocytes (2010), Biochem. Biophys. Res. Commun., 400, 207-211.
[Gonzalez-Segura 2013] Gonzalez-Segura, L.; Ho, K.K.; Perez-Miller, S.; Weiner, H.; Hurley, T.D. Catalytic contribution of threonine 244 in human ALDH2 (2013), Chem. Biol. Interact., 202, 32-40.
[Alam 2016] Alam, M.F.; Laskar, A.A.; Choudhary, H.H.; Younus, H. Human salivary aldehyde dehydrogenase: purification, kinetic characterization and effect of ethanol, hydrogen peroxide and sodium dodecyl sulfate on the activity of the enzyme (2016), Cell Biochem. Biophys., 74, 307-315.
[Tomita 2016] Tomita, H.; Tanaka, K.; Tanaka, T.; Hara, A. Aldehyde dehydrogenase 1A1 in stem cells and cancer (2016), Oncotarget, 7, 11018-11032.
[Ma 2020] Ma, Z.; Jiang, L.; Li, G.; Liang, D.; Li, L.; Liu, L.; Jiang, C. Design, synthesis of 1,3-dimethylpyrimidine-2,4-diones as potent and selective aldehyde dehydrogenase 1A1 (ALDH1A1) inhibitors with glucose consumption improving activity (2020), Bioorg. Chem., 101, 103971 .
[Buchman 2017] Buchman, C.D.; Hurley, T.D. Inhibition of the aldehyde dehydrogenase 1/2 family by psoralen and coumarin derivatives (2017), J. Med. Chem., 60, 2439-2455 .
[Wang 2017] Wang, B.; Chen, X.; Wang, Z.; Xiong, W.; Xu, T.; Zhao, X.; Cao, Y.; Guo, Y.; Li, L.; Chen, S.; Huang, S.; Wang, X.; Fang, M.; Shen, Z. Aldehyde dehydrogenase 1A1 increases NADH levels and promotes tumor growth via glutathione/dihydrolipoic acid-dependent NAD+ reduction (2017), Oncotarget, 8, 67043-67055 .